Text mining of the figure suggests these Homo sapiens genes: EGFR, FLT3, MTOR, PTEN

Caption: Schematic diagram of a theoretical pancreatic endocrine tumor cell, smooth muscle cell (pericyte) or endothelial cell demonstrating the sites and mechanism of action of novel agents for the management of metastatic PETs. These cellular components of PETs all exhibit surface growth factor receptors (e.g., VEGFR, PDGFR, IGF-1R, c-KITR, etc) which when occupied by their respective growth factors (in an autocrine or paracrine manner) lead to autophosphorylation of the intracellular tyrosine kinase component of the receptor. Tyrosine kinase phosphorylation activates the PI3K-AKT-mTOR pathway (amongst others) ultimately promoting protein synthesis, cell cycle progression and cell survival which causes increased cellular proliferation, inhibition of apoptosis, cellular invasion, metastasis and tumor angiogenesis. This pathway can be inhibitied by monoclonal antibodies to growth factor receptors, tyrosine kinase inhibitors with specific activity against various growth factor receptors, or downstream mTOR inhibitors. Whilst mTOR inhibitors are active against both the tumor directly as well as its blood supply, tyrosine kinase inhibitors or antibodies directed against specific growth factors may predominantly effect the tumor itself or secondarily inhibit tumor cell growth by altering its blood supply-.
Paper: Gastrointestinal Neuroendocrine Tumors: Pancreatic Endocrine Tumors. David C. Metz, et al. Gastroenterology. ;135(5):1469-1492. PMC2612755, F5
Pathway figure: A theoretical pancreatic endocrine tumor cell, smooth muscle cell (pericyte) or endothelial cell demonstrating the sites and mechanism of action of novel agents for the management of metastatic PETs
